# The Glycerol Uptake (GUP) or Membrane-bound Acyl Transferase (MBOAT) Family (TC 2.A.50)

Transporter Classification Database family. Class 2: Electrochemical Potential-driven Transporters; subclass 2.A: Porters (uniporters, symporters, antiporters). 29 transport systems.

2.A.50.1.1  Putative glycerol:H+ symporter of 546 aas and 12 TMSs, GUP1. In yeast, Gup1 is associated with a high number and diversity of biological functions, namely polarity establishment, secretory/endocytic pathway functionality, vacuole morphology, wall and membrane composition, structure and maintenance, cell death, morphogenesis and differentiation (Lucas et al. 2016). The protein HHAT (Hedgehog O-acyltransferase) modifies Hh morphogens prior to their secretion, while HHATL (Hh O-acyltransferase-like) negatively regulates the pathway. HHAT and HHATL are homologous to Saccharomyces cerevisiae Gup2 and Gup1, respectively (Lucas et al. 2016).
Example: GUP1 of Saccharomyces cerevisiae [Yeast, fungi, animals, bacteria]
Substrates: hydron, glycerol
Protein: GUP1 (P53154) - Membrane-bound O-acyltransferase GUP1 - Saccharomyces cerevisiae (strain ATCC 204508 / S288c) (Baker's yeast) - 11 TMS - Membrane / Multi-pass membrane protein
PMIDs: 9290212, 9169869, 10931309, 14562106, 16847258, 18407956
Pfam: PF03062

2.A.50.1.2  Protein-cysteine N-palmitoyltransferase HHAT-like protein (Glycerol uptake/transporter homologue) (Hedgehog acyltransferase-like protein)
Example: HHATL protein of Mus musculus [Animals]
Substrates: glycerol
Protein: Hhatl (Q9D1G3) - Protein-cysteine N-palmitoyltransferase HHAT-like protein - Mus musculus (Mouse) - 10 TMS - Endoplasmic reticulum membrane / Multi-pass membrane protein
PMIDs: 16141072, 15489334, 18081866
Pfam: PF03062

2.A.50.1.3  Protein-cysteine N-palmitoyltransferase HHAT (EC 2.3.1.-) (Hedgehog acyltransferase) (Skinny hedgehog protein)AnimalsHhat of Mus musculus
Substrates: glycerol
Protein: Hhat (Q8BMT9) - Protein-cysteine N-palmitoyltransferase HHAT - Mus musculus (Mouse) - 11 TMS - Endoplasmic reticulum membrane / Multi-pass membrane protein
PMIDs: 16141072, 19468303, 15489334, 15075292, 18081866
Pfam: PF03062

2.A.50.1.4  SKI1, HHAT or MART2 (The Sonic Hedgehog) of 493 aas and 11 - 13 TMSs. Before they can function as signaling molecules, Hedgehog precursor proteins must undergo amino-terminal palmitoylation by Hedgehog acyltransferase (HHAT). Jiang et al. 2021 presented cryo-EM structures of human HHAT in complex with its palmitoyl-coenzyme A substrate and of a product complex with a palmitoylated Hedgehog peptide at resolutions of 2.7 and 3.2 angstroms, respectively. The structures revealed how HHAT overcomes the challenges of bringing together substrates that have different physiochemical properties from opposite sides of the endoplasmic reticulum membrane within a membrane-embedded active site for catalysis (Jiang et al. 2021). The Sonic Hedgehog (SHH) morphogen pathway is fundamental for embryonic development and stem cell maintenance and is implicated in various cancers. A key step in signaling is transfer of a palmitate group to the SHH N terminus, catalyzed by HHAT. Coupland et al. 2021 presented a high-resolution cryo-EM structure of HHAT bound to substrate analog palmityl-coenzyme A and a SHH-mimetic megabody, revealing a heme group bound to HHAT that is essential for HHAT function. A structure of HHAT bound to potent small-molecule inhibitor IMP-1575 revealed conformational changes in the active site that occlude substrate binding. The analysis provided a detailed view of the mechanism by which HHAT adapts the membrane environment to transfer an acyl chain across the endoplasmic reticulum membrane. This structure of a membrane-bound O-acyltransferase (MBOAT) superfamily member provides a blueprint for other protein-substrate MBOATs and a template for future drug discovery (Coupland et al. 2021).
Example: SKI1 of Homo sapiens
Protein: HHAT (Q5VTY9) - Protein-cysteine N-palmitoyltransferase HHAT - Homo sapiens (Human) - 11 TMS - Endoplasmic reticulum membrane / Multi-pass membrane protein
Structures: 6P64, 6UJO, 6UJQ, 6UK2, 6UK4

2.A.50.1.5  Skinny or Sightless (Rasp, Cmn, Sit, Ski) of 500 aas and 12 TMSs. It is required in hedgehog (hh) expressing cells for production of appropriate signaling activity in embryos and in the imaginal precursors of adult tissues. It acts within the secretory pathway to catalyze N-terminal palmitoylation of Hh; this lipid modification is required for the embryonic and larval patterning activities of the Hh signal, but is not required for Wg signaling (Chamoun et al. 2001; Lee and Treisman 2001).
Example: Skinny of Drosophila melanogaster
Protein: rasp (Q9VZU2) - Protein-cysteine N-palmitoyltransferase Rasp - Drosophila melanogaster (Fruit fly) - 12 TMS - Membrane / Multi-pass membrane protein

2.A.50.2.1  The alanyl teichoic acid synthesis protein, DltB of 395 aas and 12 TMSs. It may transport activated alanine across the membrane (Perego et al., 1995). Crystal structures of DltB, a membrane-bound O-acyl transferase, MBOAT, responsible for the D-alanylation of cell-wall teichoic acid in Gram-positive bacteri, both alone and in complex with the D-alanyl donor protein DltC (an acyl carrier protein) have been solved (Ma et al. 2018). DltB contains a ring of 11 peripheral transmembrane helices, which shield a highly conserved extracellular structural funnel extending into the middle of the lipid bilayer. The conserved catalytic histidine residue is located at the bottom of this funnel and is connected to the intracellular DltC (acyl carrier protein) through a narrow tunnel. Mutation of either the catalytic histidine or the DltC-binding site of DltB abolishes D-alanylation of lipoteichoic acid and sensitizes Bacillus subtilis to cell-wall stress, which suggests cross-membrane catalysis involving the tunnel. Structure-guided sequence comparisons among DltB and vertebrate MBOATs reveals a conserved structural core and suggests that MBOATs from different organisms have similar catalytic mechanisms (Ma et al. 2018).
Example: DltC of Bacillus subtiois (P39579) [Bacteria, DltB of Bacillus subtilis (P39580)]
Substrates: alanine
Proteins: dltB (P39580) - Teichoic acid D-alanyltransferase - Bacillus subtilis (strain 168) - 12 TMS; dltC (P39579) - D-alanyl carrier protein - Bacillus subtilis (strain 168)
Structures: 4BPF, 4BPG, 4BPH
PMIDs: 7934828, 9384377, 7797557
Pfam: PF03062

2.A.50.2.2  MBOAT family protein of 494 aas and 10 - 12 TMSs.
Example: MBOAT family protein of Leptospira santarosai
Protein: WP_016756417.1 - MBOAT family protein - Leptospira santarosai - 11 TMS

2.A.50.2.3  Uncharacterized MBOAT family protein of 461 aas and 12 TMSs, AlgI, possibly a poly(beta-D-mannuronate) O-acetylase.
Example: UP of Lunatimonas lonarensis
Protein: WP_010855398.1 - MBOAT family protein - Lunatimonas lonarensis - 12 TMS

2.A.50.2.4  Uncharacterized MBOAT family protein of 483 aas and 11 TMSs.
Example: UP of Entamoeba histolytica
Protein: C4MA21 - Uncharacterized protein - Entamoeba histolytica - 11 TMS

2.A.50.2.5  MBOAT7, also called BB1, LENG4, OCT7, of 472 aas and possibly 12 TMSs as 3 sets of 4 putative TMSs, where in each set, the last two TMSs are closs together. Caddeo et al. 2019 reported that the protein is anchored to the endo membrane via a 6 TMS domain. The predicted catalytic dyad of the protein, composed of the conserved asparagine in position 321 (Asn-321) and the preserved histidine in position 356 (His-356), has a lumenal localization. This is compatible with the role of MBOAT7 in remodeling the acyl chain composition of endomembranes. Obesity-linked suppression of MBOAT7 drives non-alcoholic fatty liver disease (Helsley et al. 2019). It may be involved in nonalcoholic fatty liver disease (NAFLD) and chronic kidney disease (CKD) (Di Sessa et al. 2021; Longo et al. 2021).
Example: MBOAT7 of Homo sapiens
Protein: MBOAT7 (Q96N66) - Membrane-bound acylglycerophosphatidylinositol O-acyltransferase MBOAT7 - Homo sapiens (Human) - 9 TMS - Endoplasmic reticulum membrane / Multi-pass membrane protein

2.A.50.2.6  MBOAT4, GOAT, or OACT4 of 435 aas and 7 - 9 TMSs in a 4 - 6 + 3 TMS arrangement. It mediates the octanoylation of ghrelin at 'Ser-3',but can use a variety of fatty acids as substrates including octanoic acid, decanoic acid and tetradecanoic acid (Gutierrez et al. 2008). Campaña et al. 2019 reported a structural model of a eukaryotic membrane-bound O-acyltransferase (MBOAT), ghrelin O-acyltransferase (GOAT), which modifies the metabolism-regulating hormone, ghrelin. The proposed structure revealed a strategy for transmembrane protein acylation with catalysis occurring in an internal channel connecting the endoplasmic reticulum (ER) lumen and the cytoplasm (Campaña et al. 2019).
Example: MBOAT4 of Homo sapiens
Protein: MBOAT4 (Q96T53) - Membrane-bound ghrelin O-acyltransferase MBOAT4 - Homo sapiens (Human) - 7 TMS - Endoplasmic reticulum membrane / Multi-pass membrane protein

2.A.50.2.7  Uncharacterized membrane-bound O-acyltransferase domain-containing 2-like protein of 452 aas and 10 TMSs in a 7 + 3 TMS arrangement.
Example: UAT of Amphimedon queenslandica
Protein: XP_003388609.1 - PREDICTED: membrane-bound O-acyltransferase domain-containing protein 2-like - Amphimedon queenslandica - 9 TMS

2.A.50.2.8  Uncharacterized membrane-bound O-acyl transferase, MBOAT of 511 aas and ~11 TMSs in a 7 - 9 + 3 - 4 TMS arrangement. MBOAT exhibits broad substrate specificity (Matsuda et al. 2008). It is required for incorporation of unsaturated fatty acids into phosphatidylinositol (Lee et al. 2008).
Example: MBOAT of Caenorhabditis elegans
Protein: NP_001255544.1 - Membrane Bound O-Acyl transferase, MBOAT - Caenorhabditis elegans - 9 TMS

2.A.50.2.9  Uncharacterized acyltransferase of 461 aas and probably 10 TMSs in an 8 + 3 or 4 TMS arrangement.
Example: U-AT of Paramecium tetraurelia
Protein: XP_001462533.1 - hypothetical protein (macronuclear) - Paramecium tetraurelia strain d4-2 - 9 TMS

2.A.50.2.10  Lysophospholipid acyltransferase 1-like protein of 459 aas and ~ 10 TMSs.
Example: AT of Solanum pennellii
Protein: XP_015061710.1 - lysophospholipid acyltransferase 1-like - Solanum pennellii - 10 TMS

2.A.50.3.1  Porcupine, a protein-serine O-palmitoleoyltransferase that acts as a key regulator of the Wnt signaling pathway by mediating the attachment of palmitoleate, a 16-carbon mono-unsaturated fatty acid (C16:1), to Wnt proteins. Serine palmitoleylation of WNT proteins is required for efficient binding to frizzled receptors (Caricasole et al. 2002Coombs et al. 2010; Gao and Hannoush 2014). It also regulates the AMPA/TARP complex in a TARP-dependent manner (Kato and Witkin 2018).
Example: Porcupine of Homo sapiens
Protein: PORCN (Q9H237) - Protein-serine O-palmitoleoyltransferase porcupine - Homo sapiens (Human) - 9 TMS - Endoplasmic reticulum membrane / Multi-pass membrane protein

2.A.50.3.2  Porcupine (Por) of 525 aas and 9 - 11 TMSs. Por is a protein-serine O-palmitoleoyltransferase that acts as a key regulator of the Wnt signaling pathway by mediating the attachment of palmitoleate, a 16-carbon monounsaturated fatty acid (C16:1), to Wnt proteins. Serine palmitoleylation of Wnt proteins is required for efficient binding to frizzled receptors (Herr and Basler 2012)
Example: Por of Drosophila melanogaster
Protein: por (Q9VWV9) - Protein-serine O-palmitoleoyltransferase porcupine - Drosophila melanogaster (Fruit fly) - 9 TMS - Endoplasmic reticulum membrane / Multi-pass membrane protein

2.A.50.3.3  Uncharacterized protein of 408 aas and 11 probable TMSs.
Example: UP of Haemonchus placei
Protein: VDO49599.1 - unnamed protein product - Haemonchus placei - 9 TMS

2.A.50.4.1  Diacylglycerol O-acyltransferase 1, DGAT1 or AGRP1, of 488 aas and 9 TMSs. The cryoEM structure has been determined (Wang et al. 2020). It synthesizes triacylglycerides and is required for dietary fat absorption and fat storage in humans. DGAT1 belongs to the membrane-bound O-acyltransferase (MBOAT) superfamily, members of which are found in all kingdoms of life and are involved in the acylation of lipids and proteins. Wang et al. 2020 addressed how human DGAT1 and other mammalian members of the MBOAT family recognize their substrates and catalyse their reactions. They revealed the structure of human DGAT1 in complex with an oleoyl-CoA substrate. Each DGAT1 protomer has nine transmembrane helices, eight of which form a conserved structural fold, the MBOAT fold. It forms a hollow chamber in the membrane that encloses highly conserved catalytic residues. The chamber has separate entrances for each of the two substrates, fatty acyl-CoA and diacylglycerol. DGAT1 exists as either a homodimer or a homotetramer, and the two forms have similar enzymatic activities. The N terminus of DGAT1 interacts with the neighbouring protomer, and these interactions are required for enzymatic activity (Wang et al. 2020). In liver it plays a role in esterifying exogenous fatty acids to glycerol and is the major acyl-CoA retinol acyltransferase in the skin, where it acts to maintain retinoid homeostasis and prevent retinoid toxicity, leading to skin and hair disorders. It exhibits additional acyltransferase activities, including acyl CoA:monoacylglycerol acyltransferase (MGAT), wax monoester and wax diester synthesis (Ma et al. 2017).
Example: DGAT1 of Homo sapiens
Substrates: acyl-CoA, diglyceride
Protein: DGAT1 (O75907) - Diacylglycerol O-acyltransferase 1 - Homo sapiens (Human) - 9 TMS - Endoplasmic reticulum membrane / Multi-pass membrane protein
Structures: 6VP0, 6VYI, 6VZ1

2.A.50.4.2  Diacylglycerol O-acyltransferase 1 of 742 aas and 4 or 5 TMSs. A predicted transmembrane region in plant diacylglycerol acyltransferase 2 regulates specificity towards very long chain acyl-CoAs (Jeppson et al. 2020).
Example: Acyltransferase of Salvia splendens
Protein: TEY23368.1 - diacylglycerol O-acyltransferase 1 - Salvia splendens - 4 TMS

2.A.50.4.3  Uncharacterized protein of 349 aas and 6 - 8 TMSs
Example: UP of Ooceraea biroi (clonal raider ant)
Protein: RLU20363.1 - hypothetical protein DMN91_006971 - Ooceraea biroi - 6 TMS

2.A.50.4.4  Uncharacterized protein of 228 aas and 5 or 6 TMSs in a 2 or 3 + 3 TMS arrangement.
Example: UP of Paramecium tetraurelia
Protein: XP_001428321.1 - hypothetical protein (macronuclear) - Paramecium tetraurelia strain d4-2 - 4 TMS

2.A.50.4.5  Uncharacterized protein of 7 - 9 TMSs
Example: UP of Coleophoma cylindrospora
Protein: RDW71083.1 - hypothetical protein BP6252_07646 - Coleophoma cylindrospora - 5 TMS

2.A.50.4.6  Uncharacterized protein of 322 aas and 9 TMSs.
Example: UP of Planctomycetes bacterium
Protein: WP_146368899.1 - acyl-CoA acyltransferase - Planctomycetes bacterium CA54 - 8 TMS

2.A.50.4.7  Sterol or diacylglycerol O-acyltransferase of 785 aas and 10 or 11 TM
Example: Acyltransferase of Ectocarpus siliculosus
Protein: CBJ30672.1 - sterol or diacylglycerol O-acyltransferase - Ectocarpus siliculosus - 8 TMS

2.A.50.4.8  Uncharacterized protein of 466 aas and 4 C-terminal TMSs
Example: UP of Thalassiosira oceanica
Protein: EJK76675.1 - hypothetical protein THAOC_01552 - Thalassiosira oceanica - 3 TMS

2.A.50.4.9  Uncharacterized protein of 494 aas and 8 or 9 TMSs
Example: UP of Fragilariopsis cylindrus
Protein: OEU23205.1 - hypothetical protein FRACYDRAFT_233374 - Fragilariopsis cylindrus CCMP1102 - 8 TMS

2.A.50.4.10  Diacylglycerol O-acyltransferase 2, DGAT2, of 341 aas and 8 or 9 TMSs. It is involved in the pathway for triacylglycerol biosynthesis, which is important for providing triglycerides in seeds. A predicted transmembrane region in plant diacylglycerol acyltransferase 2 regulates specificity towards very long chain acyl-CoAs (Jeppson et al. 2020).
Example: DGAT2 of Brassica napus
Substrates: diglyceride
Protein: Q9XGV4 - Diacylglycerol O-acyltransferase - Brassica napus (Rape) - 8 TMS - Endoplasmic reticulum membrane / Multi-pass membrane protein

2.A.50.4.11  Sterol O-acyltransferase 2, SOAT2, ACAT2 or ACACT2, of 522 aas and 7 - 10 TMSs. See also TC# 9.B.418.1.2.
Example: SOAT2 of Homo sapiens
Protein: SOAT2 (O75908) - Sterol O-acyltransferase 2 - Homo sapiens (Human) - 7 TMS - Endoplasmic reticulum membrane / Multi-pass membrane protein